Relations of Homo sapiens GDP-4-dehydro-6-deoxy-alpha-D-mannose(2-) in HumanCyc, through Pathway Commons
Pathway Commons derived these pairs by rule from the database's reactions. Any PMIDs belong to those reactions, and may not test the pair.

GDP-4-dehydro-6-deoxy-alpha-D-mannose(2-) is produced from GDP-beta-L-fucose(2-).